References for The 2 TMS Membrane Protein, YjcH (YjcH) Family (TC 9.B.136)
============================================================

Moraes, T.F. and R.A. Reithmeier. (2012). Membrane transport metabolons. Biochim. Biophys. Acta. 1818: 2687-2706.